# agmatine amidinohydrolase
KEGG reaction R01157

[Equation]
Agmatine + H2O <=> Putrescine + Urea

[Compounds]
* H2O (C00001, H2O)
* Urea (C00086, CH4N2O)
* Putrescine (C00134, C4H12N2)
* Agmatine (C00179, C5H14N4)

[Substrate-product pairs]
* Putrescine / Agmatine (RC00024)
* Urea / Agmatine (RC00329)

[Pathways]
* Arginine and proline metabolism (map00330)
* Metabolic pathways (map01100)
* Biosynthesis of secondary metabolites (map01110)

[Modules]
* Polyamine biosynthesis, arginine => agmatine => putrescine => spermidine (M00133)

[Enzymes]
* agmatinase (EC 3.5.3.11)

[Orthologs]
* agmatinase (speB, K01480): human AGMAT; E. coli speB

[Cross-references]
* RHEA: 13932
